Possible Homo sapiens genes, matched automatically to the figure's text: MAPK3, MAPK10, MAPK11, MAPK9, MAPK14, MAPK1, MAPK8, MAPK13, MAPKAP1, BUB1B, MAPK12

Caption: Synthetic cell fate regulation with engineered yeast MAPK signalling. (A) Schematic diagram of the yeast Hog1 MAPK pathway consisting of the two-component osmosensor signalling system (Sln1 histidine kinase, Ypd1 phospho-transmitter and Ssk1 response regulator) and the downstream MAPK cascade (Ssk2/Ssk22 MAPKKKs, Pbs2 MAPKK and Hog1 MAPK). The Skn7 response regulator regulates an oxidative stress response via Sln1-Ypd1 and is an alternative and opposite output of the histidine kinase system. Activation of the HOG pathway upon osmotic stress stimulates expression of osmoresponsive genes, while constitutive activation of Hog1 causes lethality. (B–E) Phosphorylation patterns of Hog1 and Skn7 depend on histidine kinase activity, are affected by Flu treatment in cells expressing DhNik1, but remain unaffected in cells expressing the Flu-resistant DhNik1ΔH1–4 mutant. See the text for more details. Black and grey arrowheads indicate active and silent signalling flows, respectively. (F) Genetic engineering of Hog1 MAPK signalling with exogenous stimuli to achieve synthetic cell fate regulation.
Paper: A fungicide-responsive kinase as a tool for synthetic cell fate regulation. Kentaro Furukawa, et al. Nucleic Acids Res. 2015 Aug 18;43(14):7162-7170. PMC4538845, Figure 1
Pathway figure: Synthetic cell fate regulation with engineered yeast MAPK signalling
